ELN: innate immunity interactions
Curated in InnateDB. Organism: Homo sapiens.

- ELANE interacts with ELN (physical association). solid phase assay, PMID 10544250; solid phase assay, PMID 10471600
- ELANE interacts with ELN (physical association; ELANE dna). solid phase assay, PMID 10544250; solid phase assay, PMID 10471600
- ELN interacts with FN1 (physical association). solid phase assay, PMID 10544250
- ELN interacts with Fbln1 (physical association). solid phase assay, PMID 10544250
- ELN interacts with Fbln2 (physical association). solid phase assay, PMID 10544250
- ELN interacts with Hspg2 (physical association). solid phase assay, PMID 10544250
- ELN interacts with Nid1 (physical association). solid phase assay, PMID 10544250
- LGALS3 interacts with ELN (physical association). coimmunoprecipitation, epithelial cell, breast cancer cell line, PMID 10536372; affinity chromatography technology, PMID 10536372
- NID2 interacts with ELN (physical association). solid phase assay, PMID 10544250